L-threonine biosynthesis in Rhizobium etli (strain ATCC 51251 / DSM 11541 / JCM 21823 / NBRC 15573 / CFN 42)

Class: Amino-acid biosynthesis

Sub-pathway: L-threonine from L-aspartate
Step 4 of 5: Homoserine kinase, gene thrB (RHE_CH00962), UniProt Q2KBL3, EC 2.7.1.39
  L-homoserine + ATP = O-phospho-L-homoserine + ADP + H(+) [RHEA:13985]
  Evidence for the pathway: by sequence model
